MNXR182956: phosphatidylserine 1-acylhydrolase

Reaction: ps_BS + H2O = 2-Acyl-sn-glycero-3-phosphoserine + Fatty acid
Not balanced or not checked.
Compounds:
- ps_BS (MNXM1108037; seedM:cpd11455), C8H11NO10P*2, charge -1, SMILES [*]C(=O)OCC(COP(=O)([O-])OC[C@H]([NH3+])C(=O)[O-])OC([*])=O
- H2O (WATER; mnx:WATER), H2O, charge 0, SMILES [H]O[H]
- 2-Acyl-sn-glycero-3-phosphoserine (MNXM727594; seedM:cpd03558), C7H12NO9P*, charge -1, SMILES [*]C(=O)O[C@H](CO)COP(=O)([O-])OC[C@@H]([NH3+])C(=O)[O-]
- Fatty acid (MNXM739622; seedM:cpd19000), CHO2*, charge 0, SMILES [*]C(=O)O[H]

The same reaction in each source database:
- ModelSEED rxn39440 (phosphatidylserine 1-acylhydrolase): H2O + ps_BS = H+ + 2-Acyl-sn-glycero-3-phosphoserine + Fatty acid
